Pathway figure: Deciphering the Combinatorial Roles of Geometric, Mechanical, and Adhesion Cues in Regulation of Cell Spreading
Paper: Deciphering the Combinatorial Roles of Geometric, Mechanical, and Adhesion Cues in Regulation of Cell Spreading. Greg M. Harris, et al. PLoS One. 2013;8(11):e81113. PMC3839898, F6
Automatic matches of the figure's words to Homo sapiens gene names (unchecked): ROCK2, ROCK1, RHOD

Caption: Mechanical cues coordinate to drive hMSC cell shape with RhoA signaling. Interference with cytoskeletal tension disrupts this decision showing the RhoA-ROCK pathway appears critical in adhesion properties of hMSCs.
